Relations of Homo sapiens NBR1 in Comparative Toxicogenomics Database, through Pathway Commons
Gene-to-gene relations here were derived automatically, often by joining two papers through a shared chemical. They need not mean that one gene acts on the other.

NBR1 has its expression controlled by PIK3CA [PMID 20453058].
NBR1 has its state changed by AQP7 [PMID 11972053, 32406909]; AQP9 [PMID 11972053, 19341753, 32406909]; AS3MT [PMID 28537708, 32406909]; CTSL [PMID 23968587, 32406909]; GSTO1 [PMID 16930657, 32406909]; PNP [PMID 12928150, 19248796, 32406909]; SLCO1B1 [PMID 16479312, 32406909].
NBR1 is affected by (-)-epigallocatechin 3-gallate [PMID 35701726]; 17alpha-ethynylestradiol [PMID 18936297, 23129252]; 17beta-estradiol [PMID 31614463]; 2,3,7,8-tetrachlorodibenzodioxine [PMID 19684285]; Arsenic [PMID 35994080]; FR900359 [PMID 37730182]; N(alpha)-methyl-L-tryptophan [PMID 31054353]; Resveratrol [PMID 23557933]; aflatoxin B1 [PMID 27153756]; all-trans-retinoic acid [PMID 33167477]; apilimod [PMID 27438886]; arsenite(3-) [PMID 32406909]; benzo[a]pyrene [PMID 27901495]; benzo[a]pyrene diol epoxide I [PMID 26238291]; cadmium atom [PMID 35301059]; caffeine [PMID 35688186]; cisplatin [PMID 21858171]; copper(II) sulfate [PMID 19549813]; cycloheximide [PMID 19684285]; doxorubicin [PMID 29803840]; ethyl methanesulfonate [PMID 23649840]; formaldehyde [PMID 23649840]; hydralazine [PMID 17183730]; hydrogen peroxide [PMID 20044591]; lead(0) [PMID 19921347].
NBR1 is affected by methotrexate [PMID 17400583]; methyl methanesulfonate [PMID 23649840]; nickel atom [PMID 23195993]; niclosamide [PMID 36318118]; piroxicam [PMID 21858171]; testosterone [PMID 33359661]; urethane [PMID 28818685]; valproic acid [PMID 17183730, 23179753, 24935251, 25979313]; zoledronic acid [PMID 20977926].
NBR1 is in a complex with G3BP1.